OptFlux repository model iMA871: Alphaamylase production
Organism: an organism that the file does not name
1 reaction.

1. Artifical protein synthesis reaction (1002)
   0.189 L-Lysine_C6H14N2O2 [cytoplasm] + 0.264 L-Phenylalanine_C9H11NO2 [cytoplasm] + 0.151 L-Methionine_C5H11NO2S [cytoplasm] + 0.622 L-Alanine_C3H7NO2 [cytoplasm] + 0.716 L-Leucine_C6H13NO2 [cytoplasm] + 1.018 L-Serine_C3H7NO3 [cytoplasm] + 0.603 L-Valine_C5H11NO2 [cytoplasm] + 0.754 Glycine_C2H5NO2 [cytoplasm] + 0.132 L-Histidine_C6H9N3O2 [cytoplasm] + 0.17 L-Cysteine_C3H7NO2S [cytoplasm] + 0.716 L-Threonine_C4H9NO3 [cytoplasm] + 0.773 L-Aspartate_C4H7NO4 [cytoplasm] + 0.509 L-Isoleucine_C6H13NO2 [cytoplasm] + 0.32 L-Glutamate_C5H9NO4 [cytoplasm] + 0.452 L-Asparagine_C4H8N2O3 [cytoplasm] + 0.207 L-Tryptophan_C11H12N2O2 [cytoplasm] + 39.37 ATP_C10H16N5O13P3 [cytoplasm] + 0.226 L-Arginine_C6H14N4O2 [cytoplasm] + 0.66 L-Tyrosine_C9H11NO3 [cytoplasm] + 0.358 L-Proline_C5H9NO2 [cytoplasm] + 0.283 L-Glutamine_C5H10N2O3 [cytoplasm] -> 39.37 Orthophosphate_H3O4P [cytoplasm] + Alpha-amylase (secreted to the medium) [extracellular] + 39.37 ADP_C10H15N5O10P2 [cytoplasm]